Reaction: GA1 (homo sapiens) (MNXM1104126) + H2O (WATER) = GA2 (homo sapiens) (MNXM1104128) + D-Galactose (MNXM1364488)
Not balanced or not checked.
Compounds:
- GA1 (homo sapiens) (MNXM1104126; biggM:ga1_hs), C45H79N2O23*, charge 0, SMILES [*]C(=O)N[C@@H](CO[C@@H]1O[C@H](CO)[C@@H](O[C@@H]2O[C@H](CO)[C@H](O[C@@H]3O[C@H](CO)[C@H](O)[C@H](O[C@@H]4O[C@H](CO)[C@H](O)[C@H](O)[C@H]4O)[C@H]3NC(C)=O)[C@H](O)[C@H]2O)[C@H](O)[C@H]1O)[C@H](O)/C=C/CCCCCCCCCCCCC
- H2O (WATER; mnx:WATER), H2O, charge 0, SMILES [H]O[H]
- GA2 (homo sapiens) (MNXM1104128; biggM:ga2_hs), C39H69N2O18*, charge 0, SMILES [*]C(=O)N[C@@H](CO[C@@H]1O[C@H](CO)[C@@H](O[C@@H]2O[C@H](CO)[C@H](O[C@@H]3O[C@H](CO)[C@H](O)[C@H](O)[C@H]3NC(C)=O)[C@H](O)[C@H]2O)[C@H](O)[C@H]1O)[C@H](O)/C=C/CCCCCCCCCCCCC
- D-Galactose (MNXM1364488; biggM:gal), C6H12O6, charge 0, SMILES OC[C@H]1O[C@H](O)[C@H](O)[C@@H](O)[C@H]1O

The same reaction in each source database:
- BiGG: D-Galactose + GA2 (homo sapiens) = H2O H2O + GA1 (homo sapiens)

Names: Beta-Galactosidase, Lysosomal; Beta-Galactosidase

Source identifiers: BiGG BGAL2l, BiGG HMR_0819
MetaNetX MNXR190380
